Ethadione
KEGG compound C17724

Properties:
  Formula: C7H11NO3
  Exact mass: 157.0739
  Mol weight: 157.17

Classification:
  Anatomical Therapeutic Chemical (ATC) classification > N NERVOUS SYSTEM > N03 ANTIEPILEPTICS > N03A ANTIEPILEPTICS > N03AC Oxazolidine derivatives > N03AC03 Ethadione

Comment:
  ATC code: N03AC03

Cross-references:
  CAS: 520-77-4
  PubChem: 96024054
  NIKKAJI: J156.565F
